KRTAP17-1 (Homo sapiens): relations recorded in Comparative Toxicogenomics Database
This database curates links between chemicals and genes. Its gene-to-gene pairs are inferred by rule, often only because both genes are linked to the same chemical, so the cited papers may not show a direct effect.

KRTAP17-1 is affected by CGP 52608 [PMID 28238834]; Resveratrol [PMID 23557933]; benzo[a]pyrene [PMID 27901495].
KRTAP17-1 is in a complex with RORA.